3-N-1(spermine)-7, 24-dihydroxy-5-cholestane 24-sulfate
Equus caballus, Comparative Toxicogenomics Database, MeSH C441128

3-N-1(spermine)-7, 24-dihydroxy-5-cholestane 24-sulfate results in decreased expression of mRNA:
- ATF6, DDIT3, EIF2AK3, ERN1, XBP1 (PMID 33536069)

3-N-1(spermine)-7, 24-dihydroxy-5-cholestane 24-sulfate affects the expression of mRNA:
- AKT1, AKT2, SHBG (PMID 33536069)

3-N-1(spermine)-7, 24-dihydroxy-5-cholestane 24-sulfate affects the expression of:
- CEBPA (PMID 33536069)

Interactions in context:
- 3-N-1(spermine)-7, 24-dihydroxy-5-cholestane 24-sulfate affects the expression of and results in increased secretion of ADIPOQ (PMID 33536069)
- 3-N-1(spermine)-7, 24-dihydroxy-5-cholestane 24-sulfate affects the expression of and results in increased secretion of PPARG (PMID 33536069)

Effects on cell and tissue processes:
- 3-N-1(spermine)-7, 24-dihydroxy-5-cholestane 24-sulfate results in increased positive regulation of cell population proliferation, in Adipose Tissue, Stem Cells (PMID 33536069)
- 3-N-1(spermine)-7, 24-dihydroxy-5-cholestane 24-sulfate affects regulation of fat cell differentiation, in Adipose Tissue, Stem Cells (PMID 33536069)
